# autophagy-related protein 16-2
KEGG ortholog K20868
Symbol: ATG16L2

[Pathways]
- Autophagy - animal (map04140)
- Phagosome (map04145)

[Functional classification]
- KEGG Orthology (KO) > Brite Hierarchies > Protein families: genetic information processing > Membrane trafficking
- KEGG Orthology (KO) > Brite Hierarchies > Protein families: genetic information processing > Mitochondrial biogenesis
- Membrane trafficking > Autophagy > Autophagosome formation proteins > Atg12 conjugation proteins
- Membrane trafficking > Others > Specific organelles associated proteins > Auto phagosome
- Mitochondrial biogenesis > Mitochondrial quality control factors > Mitophagy factors > Autophagy-related proteins

[Genes in model organisms]
- Homo sapiens (human): ATG16L2
- Mus musculus (house mouse): Atg16l2
- Rattus norvegicus (rat): Atg16l2
- Danio rerio (zebrafish): atg16l2

[References]
- Ishibashi K et al. Atg16L2, a novel isoform of mammalian Atg16L that is not essential for canonical autophagy despite forming an Atg12-5-16L2 complex. Autophagy 7:1500-13 (2011) doi:10.4161/auto.7.12.18025
